EC 2.7.8.41: cardiolipin synthase (CMP-forming) (BRENDA) (part 1 of 2)
BRENDA pathways: cardiolipin biosynthesis
KEGG pathways: Glycerophospholipid metabolism
MetaCyc pathways: cardiolipin and phosphatidylethanolamine biosynthesis (Xanthomonas); cardiolipin biosynthesis I; cardiolipin biosynthesis II; cardiolipin biosynthesis III

Protein:
- Rattus norvegicus, Saccharomyces cerevisiae, Arabidopsis thaliana, Cafeteria roenbergensis, Cafeteria roenbergensis NIES1012, Developayella elegans, Developayella elegans NIES1388, Wobblia lunata, Wobblia lunata NIES1015, Trypanosoma brucei [Hostetler 1991, Schlame 1991, Zhao 1998, Schlame 1995, Pineau 2013, Noguchi 2016, Gottier 2017]
- Caron, lab isolate; Cafeteria sp. [Noguchi 2016]
- A8JAW5 (cw92mt+); Chlamydomonas reinhardtii, Chlamydomonas reinhardtii CC-503 [Hung 2016]
- CLS (Q93YW7); Arabidopsis thaliana [Nowicki 2005]
- clsA (P71040) (major cardiolipin synthase ClsA); Bacillus subtilis, Bacillus subtilis 168 [Kusaka 2016]
- clsA (Q9KZP3); Streptomyces coelicolor, Streptomyces coelicolor A3(2) [Sandoval-Calderon 2009, Jyothikumar 2012]
- CRD1 (Q07560); Saccharomyces cerevisiae, Saccharomyces cerevisiae ATCC 204508 [Tamai 1990, Tuller 1998, Jiang 1999]
- crls-1 (O01916); Caenorhabditis elegans [Matsumura 2018]
- Crls1 (Q80ZM8); Mus musculus [Sustarsic 2018, Tu 2020]
- CRLS1 (Q9UJA2); Homo sapiens [Houtkooper 2006, Kiebish 2012, Lu 2006, Serricchio 2018, Sustarsic 2018, Matsumura 2018]

Natural substrates and products:
- a CDP-diacylglycerol + a phosphatidyl-glycerol -> a cardiolipin + CMP; Rattus norvegicus, Saccharomyces cerevisiae [Schlame 1995]
- a CDP-diacylglycerol + a phosphatidylglycerol -> a cardiolipin + CMP; Rattus norvegicus, Streptomyces coelicolor, Streptomyces coelicolor A3(2), Chlamydomonas reinhardtii, Chlamydomonas reinhardtii CC-503, Wobblia lunata, Cafeteria roenbergensis, Developayella elegans, Developayella elegans NIES1388, Cafeteria roenbergensis NIES1012, Wobblia lunata NIES1015 [Schlame 1991, Sandoval-Calderon 2009, Hung 2016, Noguchi 2016]
- a CDP-diacylglycerol + a phosphatidylglycerol -> a cardiolipin + CMP (cardiolipin synthesis is a requirement for morphogenesis in Streptomyces); Streptomyces coelicolor, Streptomyces coelicolor A3(2) [Jyothikumar 2012]
- a phosphatidylglycerol + a phosphatidylglycerol -> a cardiolipin + glycerol; Cafeteria sp. [Noguchi 2016]

Substrates and products:
- a CDP-diacylglycerol + a phosphatidylglycerol -> a cardiolipin + CMP; Saccharomyces cerevisiae, Streptomyces coelicolor, Streptomyces coelicolor A3(2) [Schlame 1995, Jyothikumar 2012]
- CDP-1,2-dimyristoylglycerol + egg yolk phosphatidylglycerol -> a cardiolipin + CMP; Rattus norvegicus [Schlame 1995]
- CDP-dimyristoylglycerol + 1,2-dioleoylphosphatidylglycerol -> 1-(1-myristoyl-2-myristoyl-sn-glycero-3-phospho)-3-(1-oleoyl-2-oleoyl-sn-glycero-3-phospho)-sn-glycerol + CMP (competition experiments with [14C]-CDP-dioleoylglycerol show that the enzyme has similar activity with CDP-dimyristoylglycerol, CDP-diacylglycerol from egg yolk and CDP-dioleoylglycerol. CDP-dipalmitoylglycerol shows considerably less activity); Homo sapiens [Houtkooper 2006]
- CDP-dimyristoylglycerol + egg yolk phosphatidylglycerol -> cardiolipin + CMP; Rattus norvegicus [Schlame 1991]
- CDP-dioleoylglycerol + 1,2-dilinoleoylphosphatidylglycerol -> 1-(1-linoleoyl-2-linoleoyl-sn-glycero-3-phospho)-3-(1-oleoyl-2-oleoyl-sn-glycero-3-phospho)-sn-glycerol + CMP (the enzyme is more active with dioleoyl and dilinoleoyl species of phosphatidylglycerol than with species with one or two palmitoyl groups); Homo sapiens [Houtkooper 2006]
- CDP-dioleoylglycerol + 1,2-dimyristoylphosphatidylglycerol -> 1-(1-oleoyl-2-oleoyl-sn-glycero-3-phospho)-3-(1-myristoyl-2-oleoyl-sn-glycero-3-phospho)-sn-glycerol + CMP (dimyristoyl phosphatidylglycerol is a very poor substrate); Homo sapiens [Houtkooper 2006]
- CDP-dioleoylglycerol + 1,2-dioleoylphosphatidylglycerol -> 1,3-bis(1,2-dioleoyl-sn-glycero-3-phospho)-sn-glycerol + CMP; Saccharomyces cerevisiae, Saccharomyces cerevisiae ATCC 204508 [Tamai 1990]
- CDP-dioleoylglycerol + 1,2-dioleoylphosphatidylglycerol -> 1,3-bis(1,2-dioleoyl-sn-glycero-3-phospho)-sn-glycerol + CMP (the enzyme is more active with dioleoyl and dilinoleoyl species of phosphatidylglycerol than with species with one or two palmitoyl groups. Competition experiments with [14C]-CDP-dioleoylglycerol show that the enzyme has similar activity with CDP-dimyristoylglycerol, CDP-diacylglycerol from egg yolk and CDP-dioleoylglycerol. CDP-dipalmitoylglycerol shows considerably less activity); Homo sapiens [Houtkooper 2006]
- CDP-dioleoylglycerol + 1,2-dipalmitoylphosphatidylglycerol -> 1-(1-oleoyl-2-oleoyl-sn-glycero-3-phospho)-3-(1-palmitoyl-2-palmitoyl-sn-glycero-3-phospho)-sn-glycerol + CMP (the enzyme is more active with dioleoyl and dilinoleoyl species of phosphatidylglycerol than with species with one or two palmitoyl groups); Homo sapiens [Houtkooper 2006]
- CDP-dioleoylglycerol + 1-oleoyl-2-linoleoyl phosphatidylglycerol -> 1-(1-oleoyl-2-oleoyl-sn-glycero-3-phospho)-3-(1-oleoyl-2-linoleoyl-sn-glycero-3-phospho)-sn-glycerol + CMP (the enzyme is more active with dioleoyl and dilinoleoyl species of phosphatidylglycerol than with species with one or two palmitoyl groups); Homo sapiens [Houtkooper 2006]
- CDP-dioleoylglycerol + 1-palmitoyl-2-oleoyl phosphatidylglycerol -> 1-(1-oleoyl-2-oleoyl-sn-glycero-3-phospho)-3-(1-palmitoyl-2-oleoyl-sn-glycero-3-phospho)-sn-glycerol + CMP (the enzyme is more active with dioleoyl and dilinoleoyl species of phosphatidylglycerol than with species with one or two palmitoyl groups); Homo sapiens [Houtkooper 2006]
- CDP-dioleoylglycerol + dioleoylphosphatidylglycerol -> a cardiolipin + CMP (the enzyme is less active with phosphatidyl-glycerol species carrying one or two palmitoyl groups than with the dioleoyl species of phosphatidyl-glycerol. In addition, CDP-dipalmitoylglycerol hardly competes with CDP-dioleolyglycerol as substrate); Arabidopsis thaliana [Nowicki 2005]
- CDP-dioleoylglycerol + dipalmitoylphosphatidylglycerol -> a cardiolipin + CMP (the enzyme is less active with phosphatidyl-glycerol species carrying one or two palmitoyl groups than with the dioleoyl species of phosphatidyl-glycerol. In addition, CDP-dipalmitoylglycerol hardly competes with CDP-dioleolyglycerol as substrate); Arabidopsis thaliana [Nowicki 2005]
- CDP-dipalmitoylglycerol + 1,2-dioleoylphosphatidylglycerol -> 1-(1-oleoyl-2-oleoyl-sn-glycero-3-phospho)-3-(1-palmitoyl-2-palmitoyl-sn-glycero-3-phospho)-sn-glycerol + CMP (competition experiments with [14C]-CDP-dioleoylglycerol show that the enzyme has similar activity with CDP-dimyristoylglycerol, CDP-diacylglycerol from egg yolk and CDP-dioleoylglycerol. CDP-dipalmitoylglycerol shows considerably less activity); Homo sapiens [Houtkooper 2006]
- egg yolk CDP-diacylglycerol + 1,2-dioleoylphosphatidylglycerol -> a cardiolipin + CMP (CDP-diacylglycerol from egg lecithin is primarily CDP-1-palmitoyl-2-oleoylglycerol. Competition experiments with [14C]-CDP-dioleoylglycerol show that the enzyme has similar activity with CDP-dimyristoylglycerol, CDP-diacylglycerol from egg yolk and CDP-dioleoylglycerol. CDP-dipalmitoylglycerol shows considerably less activity); Homo sapiens [Houtkooper 2006]

Metals and ions:
- Co2+ (most efficient cation for the activation. Co2+ activates cardiolipin formation by increasing the maximal enzyme activity from 2.9 pmol/min/mg protein at low Co2+ concentration to 4.1 pmol/min/mg protein at high Co2+ concentration); Rattus norvegicus [Schlame 1995]
- Co2+ (the enzyme displays an absolute requirement for divalent cations with Co2+ being more efficient than Mg2+ or Mn2+); Rattus norvegicus [Schlame 1991]
- Co2+ (the enzyme displays similar activities with Co2+, Mn2+ and Mg2+); Homo sapiens [Houtkooper 2006]
- Co2+ (the enzyme is dependent on the presence of bivalent cations. The largest activity is found with Co2+, whereas Mn2+ supports a lower activity. No detectable cardiolipin synthase activity when using Ni2+, Ca2+, or Mg2+); Streptomyces coelicolor [Sandoval-Calderon 2009]
- CoCl2 (requires divalent cations for activity. Highest activities are measured in the presence of 20 mM MnCl2, while MgCl2 or CoCl2 stimulate the activity only slightly); Arabidopsis thaliana [Nowicki 2005]
- KCl (requires KCl concentration of about 0.4 M); Rattus norvegicus [Schlame 1991]
- Mg2+ (1.7 m required for half-maximal activity); Saccharomyces cerevisiae [Schlame 1995]
- Mg2+ (maximal activity is obtained in the presence of 20 mM Mg2+); Saccharomyces cerevisiae [Tamai 1990]
- Mg2+ (the enzyme displays an absolute requirement for divalent cations with Co2+ being more efficient than Mg2+ or Mn2+); Rattus norvegicus [Schlame 1991]
- Mg2+ (the enzyme displays similar activities with Co2+, Mn2+ and Mg2+); Homo sapiens [Houtkooper 2006]
- MgCl2 (requires divalent cations for activity. Highest activities are measured in the presence of 20 mM MnCl2, while MgCl2 or CoCl2 stimulate the activity only slightly); Arabidopsis thaliana [Nowicki 2005]
- Mn2+ (required); Chlamydomonas reinhardtii [Hung 2016]
- Mn2+ (the enzyme displays an absolute requirement for divalent cations with Co2+ being more efficient than Mg2+ or Mn2+); Rattus norvegicus [Schlame 1991]
- Mn2+ (the enzyme displays similar activities with Co2+, Mn2+ and Mg2+); Homo sapiens [Houtkooper 2006]
- Mn2+ (the enzyme is dependent on the presence of bivalent cations. The largest activity is found with Co2+, whereas Mn2+ supports a lower activity. No detectable cardiolipin synthase activity when using Ni2+, Ca2+, or Mg2+); Streptomyces coelicolor [Sandoval-Calderon 2009]
- MnCl2 (requires divalent cations for activity. Highest activities are measured in the presence of 20 mM MnCl2, while MgCl2 or CoCl2 stimulate the activity only slightly); Arabidopsis thaliana [Nowicki 2005]

Activators (+):
- Triton (maximal activity is obtained with a Triton X-100:phospholipid ratio of 1:1); Saccharomyces cerevisiae [Tamai 1990]

Inhibitors (-):
- 1,2-dioleoylphosphatidylglycerol (above 0.65 mM); Saccharomyces cerevisiae [Tamai 1990]
- CDP-dioleoylglycerol (above 0.1 mM); Saccharomyces cerevisiae [Tamai 1990]
- EDTA (20 mM, loss of activity); Streptomyces coelicolor [Sandoval-Calderon 2009]
- Triton X-100 (0.2 mM, 50% inhibition. Concentrations higher than 0.6 mM result in an almost complete inhibition); Arabidopsis thaliana [Nowicki 2005]

KM:
- the two Km values for CDP-diacylglycerol, each estimated by nonlinear regression analysis of 18 kinetic points, are 0.02 and 0.03 mol% in the presence of 1 mM and 10 mM Mg2+ respectively, pH 9.0, 37°C; Saccharomyces cerevisiae [Schlame 1995]
- 0.0014 mM for CDP-dioleoylglycerol (pH 8.8, 30°C); Arabidopsis thaliana [Nowicki 2005]
- 0.0016 mM for CDP-dimyristoylglycerol (pH 8.5, 37°C, at optimal concentration of phospholipid activators); Rattus norvegicus [Schlame 1991]
- 0.0024 mM for CDP-1,2-dimyristoylglycerol (at low Co2+ concentration, pH pH 9.0, 37°C); Rattus norvegicus [Schlame 1995]
- 0.0029 mM for CDP-1,2-dimyristoylglycerol (at high Co2+ concentration, pH pH 9.0, 37°C); Rattus norvegicus [Schlame 1995]
- 0.032 mM for egg yolk phosphatidylglycerol (at high Co2+ concentration, pH pH 9.0, 37°C); Rattus norvegicus [Schlame 1995]
- 0.036 mM for CDP-dioleoylglycerol (pH 9.0, 45°C); Saccharomyces cerevisiae [Tamai 1990]
- 0.045 mM for egg yolk phosphatidylglycerol (pH 8.5, 37°C, at optimal concentration of phospholipid activators); Rattus norvegicus [Schlame 1991]
- 0.0619 mM for egg yolk phosphatidylglycerol (at low Co2+ concentration, pH pH 9.0, 37°C); Rattus norvegicus [Schlame 1995]
- 0.15 mM for dioleoylphosphatidylglycerol (pH 8.8, 30°C); Arabidopsis thaliana [Nowicki 2005]
- 1 mM for 1,2-dioleoylphosphatidylglycerol (pH 9.0, 45°C); Saccharomyces cerevisiae [Tamai 1990]

Specific activity:
- 0.000000373 µmol/min/mg (pH and temperature not specified in the publication, activity in liver mitochondria); Rattus norvegicus [Hostetler 1991]
- 0.000000568 µmol/min/mg (pH and temperature not specified in the publication, activity in thyroxine-treated liver mitochondria); Rattus norvegicus [Hostetler 1991]
- 0.0000029 µmol/min/mg (at low Co2+ concentration, pH 9.0, 37°C); Rattus norvegicus [Schlame 1995]
- 0.0000041 µmol/min/mg (at high Co2+ concentration, pH 9.0, 37°C); Rattus norvegicus [Schlame 1995]
- 0.000513 µmol/min/mg (pH 9.0, 37°C); Saccharomyces cerevisiae [Schlame 1995]

Function:
- evolution (CL synthase (CLS) with two phospholipase D domains, i.e. CLS_pld, and CLS with one CDP-alcohol phosphatidyltransferase domain, i.e. CLS_cap, function in bacteria and eukaryotes (mitochondria), respectively. Phylogenetic analysis, overview. Exceptions to the above-mentioned hypothesis regarding CLS phylogenetic distribution, in which CLS_pld and CLS_cap are exclusively found in bacteria and eukaryotes, respectively, are found in actinobacteria and proteobacteria, that contain CLS_cap-like proteins. The eukaryotic supergroups Amoebozoa, Excavata, and Alveolata, a subgroup of the supergroup SAR, have only CLS_pld (without phylogenetic affiliation to any particular bacterial homologues), while the supergroups Opisthokonta (including animals and fungi) and Archaeplastida (including land plants) along with another SAR subgroup stramenopiles possess only CLS_cap (closely related to alpha-proteobacterial homologues). Cafeteria roenbergensis contains only a CLS_cap enzyme homologue, no CLS_pld homologue); Cafeteria roenbergensis [Noguchi 2016]
- evolution (CL synthase (CLS) with two phospholipase D domains, i.e. CLS_pld, and CLS with one CDP-alcohol phosphatidyltransferase domain, i.e. CLS_cap, function in bacteria and eukaryotes (mitochondria), respectively. Phylogenetic analysis, overview. Exceptions to the above-mentioned hypothesis regarding CLS phylogenetic distribution, in which CLS_pld and CLS_cap are exclusively found in bacteria and eukaryotes, respectively, are found in actinobacteria and proteobacteria, that contain CLS_cap-like proteins. The eukaryotic supergroups Amoebozoa, Excavata, and Alveolata, a subgroup of the supergroup SAR, have only CLS_pld (without phylogenetic affiliation to any particular bacterial homologues), while the supergroups Opisthokonta (including animals and fungi) and Archaeplastida (including land plants) along with another SAR subgroup stramenopiles possess only CLS_cap (closely related to alpha-proteobacterial homologues). Cafeteria sp. Caron contains both, a CLS_cap enzyme homologue, and a CLS_pld homologue); Cafeteria sp. [Noguchi 2016]
- evolution (CL synthase (CLS) with two phospholipase D domains, i.e. CLS_pld, and CLS with one CDP-alcohol phosphatidyltransferase domain, i.e. CLS_cap, function in bacteria and eukaryotes (mitochondria), respectively. Phylogenetic analysis, overview. Exceptions to the above-mentioned hypothesis regarding CLS phylogenetic distribution, in which CLS_pld and CLS_cap are exclusively found in bacteria and eukaryotes, respectively, are found in actinobacteria and proteobacteria, that contain CLS_cap-like proteins. The eukaryotic supergroups Amoebozoa, Excavata, and Alveolata, a subgroup of the supergroup SAR, have only CLS_pld (without phylogenetic affiliation to any particular bacterial homologues), while the supergroups Opisthokonta (including animals and fungi) and Archaeplastida (including land plants) along with another SAR subgroup stramenopiles possess only CLS_cap (closely related to alpha-proteobacterial homologues). Developayella elegans contains only a CLS_cap enzyme homologue, no CLS_pld homologue); Developayella elegans [Noguchi 2016]
- evolution (CL synthase (CLS) with two phospholipase D domains, i.e. CLS_pld, and CLS with one CDP-alcohol phosphatidyltransferase domain, i.e. CLS_cap, function in bacteria and eukaryotes (mitochondria), respectively. Phylogenetic analysis, overview. Exceptions to the above-mentioned hypothesis regarding CLS phylogenetic distribution, in which CLS_pld and CLS_cap are exclusively found in bacteria and eukaryotes, respectively, are found in actinobacteria and proteobacteria, that contain CLS_cap-like proteins. The eukaryotic supergroups Amoebozoa, Excavata, and Alveolata, a subgroup of the supergroup SAR, have only CLS_pld (without phylogenetic affiliation to any particular bacterial homologues), while the supergroups Opisthokonta (including animals and fungi) and Archaeplastida (including land plants) along with another SAR subgroup stramenopiles possess only CLS_cap (closely related to alpha-proteobacterial homologues). Wobblia lunata contains both, a CLS_cap enzyme homologue, and a CLS_pld homologue); Wobblia lunata [Noguchi 2016]
- evolution (phosphatidylglycerophosphate synthase (PGPS) and cardiolipin synthase (CLS) are both involved in the biosynthesis of phosphatidylglycerol and cardiolipin and belong to the CDP-alcohol phosphotransferases, they share overall amino acid sequence homology. PGPS and CLS are functionally distinct in vivo. Comparison of CDP-alcohol phosphotransferase motifs between PGPS and CLS among different species reveal a possible additional motif that might define the substrate specificity of the closely related enzymes); Chlamydomonas reinhardtii [Hung 2016]
- malfunction (a yeast mutant with a deletion of YDL142c is defective in the formation of cardiolipin. A cls1 deletion strain is viable on glucose, galactose, ethanol, glycerol and lactate containing media, although the growth rate on nonfermentable carbon sources is decreased. Mitochondria of the cls1 mutant are devoid of cardiolipin but accumulate the cardiolipin precursor phosphatidylglycerol when grown on nonfermentable carbon sources); Saccharomyces cerevisiae [Tuller 1998]
- malfunction (in contrast to yeast, where development of deletion mutants is little affected, the Arabidopsis seedlings are slow developing under short-day conditions in vitro and die if they are transferred to long-day conditions); Arabidopsis thaliana [Pineau 2013]
- malfunction (null mutant can grow on both fermentable and non-fermentable carbon sources at lower temperatures, it cannot form colonies at 37°C); Saccharomyces cerevisiae [Jiang 1999]
- malfunction (overexpression of clsA results in weakened hyphal tips, misshaped aerial hyphae and anucleate spores and demonstrates that cardiolipin synthesis is a requirement for morphogenesis in Streptomyces); Streptomyces coelicolor [Jyothikumar 2012]
- metabolism (cardiolipin is known to be biosynthesized by either of two phylogenetically distinct enzymes: CL synthase (CLS) with two phospholipase D domains, i.e. CLS_pld, which synthesizes cardiolipin from two molecules of phosphatidylglycerols or CLS with one CDP-alcohol phosphatidyltransferase domain, i.e. CLS_cap, which produces this lipid using a phosphatidylglycerol and a cytidine diphosphate diacylglycerol as substrates. In contrast to the bacterial-type CL, mitochondrial immature cardiolipin synthesized by CLS is further remodeled (reacylated), resulting in mature cardiolipin generally possessing the same fatty acids at sn-1, 2 sites in one molecule. This eukaryotic cardiolipin maturation pathway consists of two steps: in the first step, immature ardiolipin is deacylated into monolysocardiolipin (MLCL) with either cardiolipin-specific phospholipase (CLD) or calcium-independent phospholipase A2 (iPLA2) beta/gamma); Cafeteria roenbergensis, Developayella elegans, Cafeteria sp. [Noguchi 2016]
- metabolism (cardiolipin is known to be biosynthesized by either of two phylogenetically distinct enzymes: CL synthase (CLS) with two phospholipase D domains, i.e. CLS_pld, which synthesizes cardiolipin from two molecules of phosphatidylglycerols or CLS with one CDP-alcohol phosphatidyltransferase domain, i.e. CLS_cap, which produces this lipid using a phosphatidylglycerol and a cytidine diphosphate diacylglycerol as substrates. In contrast to the bacterial-type CL, mitochondrial immature cardiolipin synthesized by CLS is further remodeled (reacylated), resulting in mature cardiolipin generally possessing the same fatty acids at sn-1, 2 sites in one molecule. This eukaryotic cardiolipin maturation pathway consists of two steps: in the first step, immature cardiolipin is deacylated into monolysocardiolipin (MLCL) with either cardiolipin-specific phospholipase (CLD) or calcium-independent phospholipase A2 (iPLA2) beta/gamma); Wobblia lunata [Noguchi 2016]
- metabolism (cardiolipin synthase in liver mitochondria increases significantly in rats treated with thyroxine. Control cardiolipin synthase activity is 22.4 pmol/mg*h versus 34.1 pmol/mg*h in thyroxine-treated liver mitochondria); Rattus norvegicus [Hostetler 1991]
- metabolism (cardiolipin synthase is involved in the biosynthesis of cardiolipin); Chlamydomonas reinhardtii [Hung 2016]
- physiological function (cardiolipin synthase is involved in maintaining physiologic membrane structure and function even under metabolic stress); Homo sapiens [Kiebish 2012]
- physiological function (cardiolipin synthesis is a requirement for morphogenesis in Streptomyces); Streptomyces coelicolor [Jyothikumar 2012]
- physiological function (expression of CLS complements cardiolipin production in CRD1 knockout Saccharomyces cerevisiae and partly restores wild-type colony forming capability under stress conditions. Cardiolipin remodeling appears to be impaired in the transgenic construct. No complementation is observed by heterologous expression of Saccharomyces cerevisiae Crd1 in conditional CLS knockout trypanosomes, despite proper mitochondrial targeting of the protein); Trypanosoma brucei [Gottier 2017]
- physiological function (expression of CRD1 is essential for normal colony formation at elevated temperatures); Saccharomyces cerevisiae [Jiang 1999]
- physiological function (expression of Trypanosoma brucei CLS complements cardiolipin production in CRD1 knockout Saccharomyces cerevisiae and partly restores wild-type colony forming capability under stress conditions. Cardiolipin remodeling appears to be impaired in the transgenic construct. No complementation is observed by heterologous expression of Crd1 in conditional CLS knockout trypanosomes, despite proper mitochondrial targeting of the protein); Saccharomyces cerevisiae [Gottier 2017]
- physiological function (gene CrCLS1 does not complement the growth phenotype of a phosphatidylglycerophosphate synthase (PGPS) mutant of Synechocystis sp. PCC6803, but it rescues the temperature-sensitive growth phenotype, growth profile with different carbon sources, phospholipid composition, and enzyme activity of DELTAcrd1, a cardiolipin synthase (CLS) mutant of Saccharomyces cerevisiae); Chlamydomonas reinhardtii [Hung 2016]
- physiological function (knockdown of cardiolipin synthase induces mitochondrial elongation in body wall muscle cells. Knockdown of other genes involved in cardiolipin synthesis does not influence mitochondrial morphology. Knocking down cardiolipin synthase decreases mitochondrial division); Caenorhabditis elegans [Matsumura 2018]
- physiological function (knockdown of cardiolipin synthase induces mitochondrial elongation in human cells. In cardiolipin synthase-knocked down cells a decreased amount of cardiolipin and an accumulation of phosphatidylglycerol is observed. Knockdown of other genes involved in cardiolipin synthesis does not influence mitochondrial morphology); Homo sapiens [Matsumura 2018]
- physiological function (phosphatidylglycerophosphate synthase PGS1 and CLS1 are constituents of large protein complexes. PGS1 forms oligomers and associates with CLS1 and phosphatidylglycerophosphate phosphatase PTPMT1. Cardiolipin and CLS1 are not required for PGS1 to assemble in the complex. PGS1 and CLS1 interact with multiple cardiolipin-binding mitochondrial membrane proteins, including prohibitins, stomatin-like protein 2 and the MICOS components MIC60 and MIC19); Homo sapiens [Serricchio 2018]
- physiological function (synthesis of cardiolipin is indispensable for stimulating and sustaining thermogenic fat function. Cardiolipin biosynthesis is robustly induced in brown and beige adipose upon cold exposure. Overexpression of cardiolipin synthase Crls1 enhances energy consumption in adipocytes, and adipose Crls1 levels positively correlate with insulin sensitivity); Homo sapiens [Sustarsic 2018]
- physiological function (synthesis of cardiolipin is indispensable for stimulating and sustaining thermogenic fat function. Cardiolipin biosynthesis is robustly induced in brown and beige adipose upon cold exposure. Overexpression of cardiolipin synthase Crls1 enhances energy consumption in adipocytes. Crls1 deficiency in thermogenic adipocytes diminishes inducible mitochondrial uncoupling and elicits a nuclear transcriptional response through endoplasmic reticulum stress-mediated retrograde communication. Cardiolipin depletion in brown and beige fat abolishes adipose thermogenesis and glucose uptake, which renders animals insulin resistant); Mus musculus [Sustarsic 2018]
- physiological function (the enzyme catalyzes the terminal step in cardiolipin biosynthesis. Cardiolipin is essential for mitochondrial structure and function); Homo sapiens [Lu 2006]
- physiological function (the enzyme is crucial for correct mitochondrial function and development in Arabidopsis under both optimal and stress conditions); Arabidopsis thaliana [Pineau 2013]
- physiological function overexpression of Crls1 markedly attenuates hepatic steatosis and inflammation in hepatocytes, whereas shRNA-mediated Crls1 knockdown aggravates these abnormalities. High-fat diet-induced insulin resistance and hepatic steatosis are significantly exacerbated in hepatocyte-specific Crls1-knockout mice. Crls1 depletion significantly aggravates high-fat and high-cholesterol diet-induced inflammatory response and fibrosis during nonalcoholic hepatic steatosis development. Crls1 deficiency leads to a prominently aggravated lipid metabolism disorder. Activating transcription factor 3 (ATF3) is the key differentially expressed gene in Crls1-knockout mice; Mus musculus [Tu 2020]

References:
[Tamai 1990] Tamai, K.T.; Greenberg, M.L. Biochemical characterization and regulation of cardiolipin synthase in Saccharomyces cerevisiae (1990), Biochim. Biophys. Acta, 1046, 214-222.
[Hostetler 1991] Hostetler, K.Y. Effect of thyroxine on the activity of mitochondrial cardiolipin synthase in rat liver (1991), Biochim. Biophys. Acta, 1086, 139-140.
[Tuller 1998] Tuller, G.; Hrastnik, C.; Achleitner, G.; Schiefthaler, U.; Klein, F.; Daum, G. YDL142c encodes cardiolipin synthase (Cls1p) and is non-essential for aerobic growth of Saccharomyces cerevisiae (1998), FEBS Lett., 421, 15-18.
[Nowicki 2005] Nowicki, M.; Müller, F.; Frentzen, M. Cardiolipin synthase of Arabidopsis thaliana (2005), FEBS Lett., 579, 2161-2165.
[Houtkooper 2006] Houtkooper, R.H.; Akbari, H.; van Lenthe, H.; Kulik, W.; Wanders, R.J.; Frentzen, M.; Vaz, F.M. Identification and characterization of human cardiolipin synthase (2006), FEBS Lett., 580, 3059-3064.
[Schlame 1991] Schlame, M.; Hostetler, K.Y. Solubilization, purification, and characterization of cardiolipin synthase from rat liver mitochondria. Demonstration of its phospholipid requirement (1991), J. Biol. Chem., 266, 22398-22403.
[Zhao 1998] Zhao, M.; Schlame, M.; Rua, D.; Greenberg, M.L. Cardiolipin synthase is associated with a large complex in yeast mitochondria (1998), J. Biol. Chem., 273, 2402-2408.
[Sandoval-Calderon 2009] Sandoval-Calderon, M.; Geiger, O.; Guan, Z.; Barona-Gomez. F.; Sohlenkamp, C. A eukaryote-like cardiolipin synthase is present in Streptomyces coelicolor and in most actinobacteria (2009), J. Biol. Chem., 284, 17383-17390.
[Kiebish 2012] Kiebish, M.A.; Yang, K.; Sims, H.F.; Jenkins, C.M.; Liu, X.; Mancuso, D.J.; Zhao, Z.; Guan, S.; Abendschein, D.R.; Han, X.; Gross, R.W. Myocardial regulation of lipidomic flux by cardiolipin synthase: setting the beat for bioenergetic efficiency (2012), J. Biol. Chem., 287, 25086-25097.
[Lu 2006] Lu, B.; Xu, F.Y.; Jiang, Y.J.; Choy, P.C.; Hatch, G.M.; Grunfeld, C.; Feingold, K.R. Cloning and characterization of a cDNA encoding human cardiolipin synthase (hCLS1) (2006), J. Lipid Res., 47, 1140-1145.
[Schlame 1995] Schlame, M.; Zhao, M.; Rua, D.; Haldar, D.; Greenberg, M.L. Kinetic analysis of cardiolipin synthase: a membrane enzyme with two glycerophospholipid substrates (1995), Lipids, 30, 633-640.
[Jiang 1999] Jiang, F.; Gu, Z.; Granger, J.M.; Greenberg, M.L. Cardiolipin synthase expression is essential for growth at elevated temperature and is regulated by factors affecting mitochondrial development (1999), Mol. Microbiol., 31, 373-379.
[Jyothikumar 2012] Jyothikumar, V.; Klanbut, K.; Tiong, J.; Roxburgh, J.S.; Hunter, I.S.; Smith, T.K., Herron, P.R. Cardiolipin synthase is required for Streptomyces coelicolor morphogenesis (2012), Mol. Microbiol., 84, 181-197.
[Pineau 2013] Pineau, B.; Bourge, M.; Marion, J.; Mauve, C.; Gilard, F.; Maneta-Peyret, L.; Moreau, P.; Satiat-Jeunemaitre, B.; Brown, S.C.; De Paepe, R.; Danon, A. The importance of cardiolipin synthase for mitochondrial ultrastructure, respiratory function, plant development, and stress responses in Arabidopsis (2013), Plant Cell, 25, 4195-4208.
[Hung 2016] Hung, C.; Kobayashi, K.; Wada, H.; Nakamura, Y. Functional specificity of cardiolipin synthase revealed by the identification of a cardiolipin synthase CrCLS1 in Chlamydomonas reinhardtii (2016), Front. Microbiol., 6, 1542.
[Noguchi 2016] Noguchi, F.; Tanifuji, G.; Brown, M.; Fujikura, K.; Takishita, K. Complex evolution of two types of cardiolipin synthase in the eukaryotic lineage stramenopiles (2016), Mol. Phylogenet. Evol., 101, 133-141.
[Serricchio 2018] Serricchio, M.; Vissa, A.; Kim, P.; Yip, C.; McQuibban, G. Cardiolipin synthesizing enzymes form a complex that interacts with cardiolipin-dependent membrane organizing proteins (2018), Biochim. Biophys. Acta, 1863, 447-457 .
[Sustarsic 2018] Sustarsic, E.; Ma, T.; Lynes, M.; Larsen, M.; Karavaeva, I.; Havelund, J.; Nielsen, C.; Jedrychowski, M.; Moreno-Torres, M.; Lundh, M.; Plucinska, K.; Jespersen, N.; Grevengoed, T.; Kramar, B.; Peics, J.; Hansen, J.; Shamsi, F.; Forss, I.; Neess, D. Cardiolipin synthesis in brown and beige fat mitochondria is essential for systemic energy homeostasis (2018), Cell Metab., 28, 159-174.e11 .
[Matsumura 2018] Matsumura, A.; Higuchi, J.; Watanabe, Y.; Kato, M.; Aoki, K.; Akabane, S.; Endo, T.; Oka, T. Inactivation of cardiolipin synthase triggers changes in mitochondrial morphology (2018), FEBS Lett., 592, 209-218 .
[Tu 2020] Tu, C.; Xiong, H.; Hu, Y.; Wang, W.; Mei, G.; Wang, H.; Li, Y.; Zhou, Z.; Meng, F.; Zhang, P.; Mei, Z. Cardiolipin synthase 1 ameliorates NASH through activating transcription factor 3 transcriptional inactivation (2020), Hepatology, 72, 1949-1967 .
[Gottier 2017] Gottier, P.; Serricchio, M.; Vitale, R.; Corcelli, A.; Buetikofer, P. Cross-species complementation of bacterial- and eukaryotic-type cardiolipin synthases (2017), Microb. Cell, 4, 376-383 .
[Kusaka 2016] Kusaka, J.; Shuto, S.; Imai, Y.; Ishikawa, K.; Saito, T.; Natori, K.; Matsuoka, S.; Hara, H.; Matsumoto, K. Septal localization by membrane targeting sequences and a conserved sequence essential for activity at the COOH-terminus of Bacillus subtilis cardiolipin synthase (2016), Res. Microbiol., 167, 202-214 .